Curated lipid reactions of one Rattus norvegicus enzyme (SwissLipids):

1. CTP + H+ + 1,2-diacyl-sn-glycero-3-phosphate => diphosphate + a CDP-diacylglycerol (RHEA:16230)

Together, these records describe Tamm41 (Phosphatidate cytidylyltransferase, mitochondrial, D3ZKT0), Rattus norvegicus.